Caption: (A) Biosynthetic pathway of L‐piperazic acid from L‐ornithine precursor.(B) Bioengineering A. melanogenum strain for the production of L‐piperazic acid. Glu, glucose; L‐Orn, L‐ornithine; N5‐OH‐L‐Orn, N5‐hydroxy‐L‐ornithine; L‐Piz, L‐piperazic acid. sidA, L‐ornithine‐N5‐hydroxylase gene; sidF, anhydromevalonyl‐CoA transferase gene; sidD, FsC synthase gene; htmCAm, padO Am, sfaCAm, kztTAm, matFAm and XF36Am, six piperazate synthase gene variants. Ptef, promoter of gene encoding transcription elongation factor 1 from A. melanogenum HN6.2 strain; Ppgk, promoter of gene encoding phosphoglycerate kinase from A. melanogenum HN6.2 strain. The orange circle symbol of 1 and arrows 1 indicate the first module of genetic modification, so forth the light green module 2 and light blue module 3. Deleted gene and elimination of FsC siderophore are marked with a bold red cross. Six piperazate synthase genes were overexpressed in Module 2.
Paper: Bioproduction of L‐piperazic acid in gram scale using Aureobasidium   melanogenum . Cuncui Kong, et al. Microb Biotechnol. 2021 Jul;14(4):1722-1729. PMC8313269, F1
Pathway figure: Bioproduction of L‐piperazic acid in gram scale using Aureobasidium   melanogenum
